iND750: Riboflavin Metabolism
Organism: Saccharomyces cerevisiae S288C
12 reactions and 7 genes.

1. Acid phosphatase  extracellular  secreted, EC 3.1.3.102, 3.1.3.2
   FMN + H2O → Phosphate + Riboflavin  (extracellular space)
   Genes: PHO11

2. 3,4-Dihydroxy-2-butanone-4-phosphate synthase, EC 4.1.99.12
   D-Ribulose 5-phosphate → 3,4-dihydroxy-2-butanone 4-phosphate + Formate + H+  (cytosol)

3. Riboflavin synthase, EC 2.5.1.9, 2.5.1.78
   4-(1-D-Ribitylamino)-5-aminouracil + 3,4-dihydroxy-2-butanone 4-phosphate → 6,7-Dimethyl-8-(1-D-ribityl)lumazine + 2 H2O + Phosphate  (cytosol)
   Genes: RIB4

4. Riboflavin synthase, EC 2.5.1.9
   2 6,7-Dimethyl-8-(1-D-ribityl)lumazine → 4-(1-D-Ribitylamino)-5-aminouracil + Riboflavin  (cytosol)
   Genes: RIB5

5. Riboflavin kinase, EC 2.7.1.26
   ATP + Riboflavin → ADP + FMN + H+  (cytosol)
   Genes: FMN1

6. FMN adenylyltransferase, EC 2.7.7.2
   ATP + FMN + H+ → Flavin adenine dinucleotide oxidized + Diphosphate  (cytosol)
   Genes: FAD1

7. GTP cyclohydrolase II
   GTP + 3 H2O → 2 5 Diamino 6 hydroxy 4 5 phosphoribosylamino pyrimidine + Formate + 2 H+ + Diphosphate  (cytosol)
   Genes: RIB1

8. Diaminohydroxyphosphoribosylaminopyrimidine deaminase
   2 5 Diamino 6 hydroxy 4 5 phosphoribosylamino pyrimidine + H2O + H+ → 5-Amino-6-(5'-phosphoribosylamino)uracil + Ammonium  (cytosol)
   Genes: RIB7

9. 5-amino-6-(5-phosphoribosylamino)uracil reductase, EC 1.1.1.193
   5-Amino-6-(5'-phosphoribosylamino)uracil + H+ + Nicotinamide adenine dinucleotide phosphate - reduced → 5-Amino-6-(5'-phosphoribitylamino)uracil + Nicotinamide adenine dinucleotide phosphate  (cytosol)
   Genes: RIB7

10. Pyrimidine phosphatase, EC 3.1.3.104, 3.1.3.-
   5-Amino-6-(5'-phosphoribitylamino)uracil + H2O → 4-(1-D-Ribitylamino)-5-aminouracil + Phosphate  (cytosol)

11. Riboflavin kinase  mitochondrial, EC 2.7.1.26
   ATP + Riboflavin → ADP + FMN + H+  (mitochondria)
   Genes: FMN1

12. FMN adenylyltransferase, EC 2.7.7.2
   ATP + FMN + H+ → Flavin adenine dinucleotide oxidized + Diphosphate  (mitochondria)